Pathway figure: IRF2BP2 signaling in immune regulation
Paper: Case Report: Novel IRF2BP2 variant in a Japanese patient with impaired B-cell differentiation, Th1 polarization, and systemic immune dysregulation. Yushiro Endo, et al. Front Immunol. 2025;16(NA). PMC12611837, F3
Text mining of the figure suggests these Homo sapiens genes: STAT1, JAK1, TYK2, IRF1, IRF2, IRF2BP2

Caption: Schematic representation of IRF2BP2 signaling in immune regulation. The figure illustrating how IRF2BP2 serves as a nuclear transcriptional corepressor regulating IFN and NFAT-dependent gene expression. In the cytoplasm, type I IFNs (IFN-α/β) activate the JAK1–TYK2–STAT1 pathway, causing STAT1 phosphorylation and nuclear translocation. In the nucleus, phosphorylated STAT1 induces IRF1, which promotes IFN-stimulated gene (ISG) transcription. IRF2, alongside its corepressor IRF2BP2, generally antagonizes IRF1-mediated activation to maintain homeostasis. The loss of IRF2BP2 disrupts this inhibitory complex, causing excessive IRF1-driven ISG expression and enhanced STAT1 signaling, contributing to disturbed B-cell differentiation and Th1 polarization. In parallel, nuclear IRF2BP2 interacts with NFAT1 and suppresses its transcriptional activity; IRF2BP2 deficiency eliminates this restraint, causing NFAT-dependent Tfh expansion. IFN, interferon; ISG, interferon-stimulated gene; Tfh, T follicular helper cell. The figure illustration is created by BioRender (https://www.biorender.com/)
